Automatic matches of the figure's words to Homo sapiens gene names (unchecked): SDHB, ALDH2, BAX, NLRP3, GSDMD, GSDME

Caption: Mechanisms of TMAO inducing cell pyroptosis. ROS plays a crucial role in activating the NLRP3 inflammasome, which subsequently triggers Caspase-1-dependent pyroptosis. TMAO can directly induces excessive ROS production and indirectly enhances ROS generation by activating the SDHB pathway and inhibiting the ADLH2 pathway, ultimately triggering cell pyroptosis. Furthermore, TMAO may also induce cell pyroptosis through the Bax/caspase-3/GSDME pathway, highlighting the multifaceted roles of TMAO in mediating inflammatory cell death. Created in BioRender. Ge, P. (2025) https://BioRender.com/i00w506
Paper: Decoding TMAO in the Gut-Organ Axis: From Biomarkers and Cell Death Mechanisms to Therapeutic Horizons. Jie Liu, et al. Drug Des Devel Ther. 2025;19(NA). PMC12049683, F5
Pathway figure: TMAO inducing cell pyroptosis
